Regulon: CueR regulon
Species: Erwinia carotovora subsp. atroseptica SCRI1043
Database: RegPrecise 3
Biological process: Copper resistance
Effector: Copper ion, (Cu+)
Regulator family: MerR
Regulator locus tag: ECA1194
Regulog: CueR - Enterobacteriales
Regulator type: Transcription factor
Regulation mode: activator (repressor)
Size: 2 genes in 2 operons
Method: comparative genomics reconstruction; positions are relative to the first gene's start codon

Regulated operons:
- copA. Site: ACCCTCCCCTTGCTAGAAGGT at -103 (score 5.8). Genes: copA (ECA1193): Copper-translocating P-type ATPase (EC 3.6.3.4).
- cueR. Site: ACCTTCTAGCAAGGGGAGGGT at -33 (score 5.6). Genes: cueR (ECA1194): Copper-responsive transcriptional regulator, MerR family.
